Signaling by TGF beta
Signed pathway graph from Reactome. Organism: Homo sapiens.

- ATP activates or gives rise to (+) TGF-beta 1:type II receptor:Phospho-type I receptor:SARA:Phospho-R-SMAD complex; ADP; TGF-beta 1:type II receptor:Phospho-type I receptor complex
- FURIN activates or gives rise to (+) Dimeric TGF-beta 1
- Phospho-R-SMAD:CO-SMAD complex is a complex of SMAD4
- Phospho-R-SMAD:CO-SMAD complex activates or gives rise to (+) Phospho-R-SMAD:CO-SMAD complex
- Phospho-R-SMAD:CO-SMAD:SKI complex is a complex of SKI, Phospho-R-SMAD:CO-SMAD complex
- TGF-beta 1 precursor complex activates or gives rise to (+) Dimeric TGF-beta 1
- Dimeric TGF-beta 1 activates or gives rise to (+) Dimeric TGF-beta 1
- Dimeric TGF-beta1:type II receptor complex is a complex of Type II receptor complex, Dimeric TGF-beta 1
- TGF-beta 1:type II receptor:type I receptor complex is a complex of Dimeric TGF-beta1:type II receptor complex, Type I receptor dimer
- TGF-beta 1:type II receptor:type I receptor complex activates or gives rise to (+) ADP; TGF-beta 1:type II receptor:Phospho-type I receptor complex
- TGF-beta 1:type II receptor:Phospho-type I receptor complex activates or gives rise to (+) TGF-beta 1:type II receptor:Phospho-type I receptor:I-SMAD complex
- TGF-beta 1:type II receptor:Phospho-type I receptor:SARA:R-SMAD complex is a complex of SARA, TGF-beta 1:type II receptor:Phospho-type I receptor complex
- TGF-beta 1:type II receptor:Phospho-type I receptor:SARA:R-SMAD complex activates or gives rise to (+) ADP; TGF-beta 1:type II receptor:Phospho-type I receptor:SARA:Phospho-R-SMAD complex
- TGF-beta 1:type II receptor:Phospho-type I receptor:SARA complex activates or gives rise to (+) TGF-beta 1:type II receptor:Phospho-type I receptor:SARA:Phospho-R-SMAD complex
- TGF-beta 1:type II receptor:Phospho-type I receptor:SARA:Phospho-R-SMAD complex activates or gives rise to (+) TGF-beta 1:type II receptor:Phospho-type I receptor:SARA complex

Genes (4): FURIN, SKI, SMAD4, ZFYVE9